Relations of Homo sapiens PIP4K2B in Recon X, through Pathway Commons
The pairs below are inferred automatically from reactions and complexes. Any citations are for those, not for the pair itself.

PIP4K2B catalyses a step that follows the step catalysed by HCST [PMID 7624799, 7628435, 7713498, 8246984, 9113989, 9211928 and 6 more]; PI4K2A [PMID 164238, 7852364, 8662589, 8841185, 8955136, 11279162 and 1 more]; PI4KB [PMID 164238, 7852364, 8662589, 8841185, 8955136, 9043658 and 6 more]; PIK3C2A [PMID 7624799, 7628435, 7713498, 8246984, 9043658, 9113989 and 7 more]; PIK3C2B [PMID 7624799, 7628435, 7713498, 8246984, 9043658, 9113989 and 7 more]; PIK3C2G [PMID 7624799, 7628435, 7713498, 8246984, 9043658, 9113989 and 7 more]; PIK3C3 [PMID 7624799, 7628435, 7713498, 8246984, 9043658, 9113989 and 7 more]; PIK3CA [PMID 7624799, 7628435, 7713498, 8246984, 9043658, 9113989 and 7 more]; PIK3CB [PMID 7624799, 7628435, 7713498, 8246984, 9113989, 9211928 and 6 more]; PIK3CD [PMID 7624799, 7628435, 7713498, 8246984, 9113989, 9211928 and 6 more]; PIK3CG [PMID 7624799, 7628435, 7713498, 8246984, 9043658, 9113989 and 7 more]; PIK3R1 [PMID 7624799, 7628435, 7713498, 8246984, 9113989, 9211928 and 6 more]; PIK3R2 [PMID 7624799, 7628435, 7713498, 8246984, 9113989, 9211928 and 6 more]; PIK3R3 [PMID 7624799, 7628435, 7713498, 8246984, 9113989, 9211928 and 6 more]; PIK3R5 [PMID 7624799, 7628435, 7713498, 8246984, 9113989, 9211928 and 6 more]; PLD1 [PMID 3135804, 9211928, 10231032, 10358929, 11493657]; TPTE2 [PMID 7556092, 9211928, 9367831, 10231032, 10358929, 11493657].
PIP4K2B catalyses a step that precedes the step catalysed by HCST [PMID 164238, 2174051, 7624799, 7713498, 7852364, 8246984 and 5 more]; PI4K2A [PMID 9211928, 9367159, 10231032, 10358929, 11493657]; PI4KB [PMID 9043658, 9211928, 9367159, 10231032, 10358929, 11493657]; PIK3C2A [PMID 9043658, 9211928, 10231032, 10358929, 11493657]; PIK3C2B [PMID 9043658, 9211928, 9830063, 10231032, 10358929, 11493657]; PIK3C2G [PMID 9043658, 9211928, 10231032, 10358929, 11493657]; PIK3C3 [PMID 1374684, 1381348, 2466336, 2833705, 7543144, 7624799 and 124 more]; PIK3CA [PMID 164238, 1374684, 1381348, 2174051, 2466336, 2833705 and 133 more]; PIK3CB [PMID 164238, 1374684, 1381348, 2174051, 2466336, 2833705 and 129 more]; PIK3CD [PMID 164238, 1372019, 1374684, 1381348, 2174051, 2466336 and 132 more]; PIK3CG [PMID 164238, 1374684, 1381348, 2174051, 2466336, 2833705 and 132 more]; PIK3R1 [PMID 164238, 1372019, 1374684, 1381348, 2174051, 2466336 and 133 more]; PIK3R2 [PMID 164238, 1374684, 1381348, 2174051, 2466336, 2833705 and 127 more]; PIK3R3 [PMID 164238, 1374684, 1381348, 2174051, 2466336, 2833705 and 129 more]; PIK3R5 [PMID 164238, 1374684, 1381348, 2174051, 2466336, 2833705 and 127 more]; PIP5K1A [PMID 9211928, 9367159, 9660759, 10231032, 10358929, 11493657 and 5 more]; PIP5K1B [PMID 9211928, 9367159, 9660759, 10231032, 10358929, 11493657 and 5 more]; PIP5K1C [PMID 9211928, 9367159, 9660759, 10231032, 10358929, 11493657 and 5 more]; PLCB3 [PMID 164238, 1333955, 1374290, 1376928, 1599430, 1644792 and 49 more]; PLCB4 [PMID 164238, 1333955, 1644792, 2167438, 2550068, 2841328 and 41 more]; PLCD1 [PMID 164238, 1333955, 1644792, 2167438, 2550068, 2841328 and 38 more]; PLCD3 [PMID 164238, 1333955, 1644792, 2167438, 2550068, 2841328 and 37 more]; PLCD4 [PMID 164238, 1644792, 2167438, 7607669, 7612006, 7633416 and 20 more]; PLCE1 [PMID 164238, 1333955, 1644792, 2167438, 2550068, 2841328 and 37 more]; PLCG1 [PMID 164238, 1333955, 1644792, 2167438, 2550068, 2841328 and 41 more].
PIP4K2B catalyses a step that precedes the step catalysed by PLCG2 [PMID 164238, 1333955, 1374290, 1374684, 1376928, 1381348 and 170 more]; PLCH1 [PMID 164238, 1333955, 1644792, 2167438, 2550068, 2841328 and 37 more]; PLCH2 [PMID 164238, 1333955, 1644792, 2167438, 2550068, 2841328 and 37 more]; PLCL1 [PMID 164238, 1644792, 2167438, 7607669, 7612006, 7633416 and 20 more]; PLCXD2 [PMID 164238, 1644792, 2167438, 7607669, 7612006, 7633416 and 20 more]; PLCZ1 [PMID 164238, 1333955, 1644792, 2167438, 2550068, 2841328 and 37 more]; PLD1 [PMID 3135804, 9211928, 10231032, 10358929, 11493657]; TPTE2 [PMID 7556092, 9211928, 9367831, 10231032, 10358929, 11493657].
PIP4K2B controls consumption of 1-phosphatidyl-1D-myo-inositol 3,4,5-trisphosphate(7-) [PMID 9211928, 10231032, 10358929, 11493657]; 1-phosphatidyl-1D-myo-inositol 3,5-bisphosphate(5-) [PMID 9211928, 10231032, 10358929, 11493657]; 1-phosphatidyl-1D-myo-inositol 3-phosphate(3-) [PMID 9211928, 9367159, 9660759, 10231032, 10358929, 11493657 and 4 more]; 1-phosphatidyl-1D-myo-inositol 4-phosphate(3-) [PMID 164238, 7852364, 8841185, 8955136]; 1-phosphatidyl-1D-myo-inositol 5-phosphate(3-) [PMID 9211928, 9367159, 10231032, 10358929, 10698683, 11493657 and 6 more]; 1-phosphatidyl-1D-myo-inositol(1-) [PMID 9211928, 10231032, 10358929, 11493657].
PIP4K2B controls production of 1-phosphatidyl-1D-myo-inositol 3,4,5-trisphosphate(7-) [PMID 9211928, 10231032, 10358929, 11493657]; 1-phosphatidyl-1D-myo-inositol 3,5-bisphosphate(5-) [PMID 9211928, 10231032, 10358929, 11493657]; 1-phosphatidyl-1D-myo-inositol 3-phosphate(3-) [PMID 9211928, 10231032, 10358929, 11493657]; 1-phosphatidyl-1D-myo-inositol 4,5-bisphosphate [PMID 164238, 7852364, 8841185, 8955136]; 1-phosphatidyl-1D-myo-inositol 5-phosphate(3-) [PMID 9211928, 10231032, 10358929, 11493657]; 1-phosphatidyl-1D-myo-inositol(1-) [PMID 9211928, 10231032, 10358929, 11493657].